Molecular mechanisms of radioactive iodine refractoriness in differentiated thyroid cancer: Impaired sodium iodide symporter (NIS) expression owing to altered signaling pathway activity and intracellular localization of NIS
Molecular mechanisms of radioactive iodine refractoriness in differentiated thyroid cancer: Impaired sodium iodide symporter (NIS) expression owing to altered signaling pathway activity and intracellular localization of NIS. Ji Min Oh, et al. Theranostics. 2021;11(13):6251-6277. PMC8120202, F3

Molecular mechanisms involved in the regulation of thyroid-specific genes, including NIS in RAI-refractory differentiated thyroid cancer. (A) Epigenetic alterations, including DNA methylation and histone modification, and bromodomain-containing protein 4 (BRD4). (B) Nuclear receptors RAR, PPARɣ, LXRß and ERRɣ. (C) Autophagy. (D) MicroRNAs and PBF. Abbreviations: Ac: acetylation; BRD4: bromodomain-containing protein; DNMT1: DNA methyltransferase 1; ERRɣ: estrogen-related receptor ɣ; HDAC: histone deacetylase; HMGB1: high mobility group box 1; LXRß: liver X receptor ß; miR: microRNA; mTORC1: mTOR complex 1; PBF: pituitary tumor-transforming gene 1 (PTTG1)-binding factor; PPARɣ: peroxisome proliferator-activated receptor ɣ; RAR: retinoic acid receptor; ROS: reactive oxygen species; RXR: retinoid X receptor. Images were created with BioRender.com.

Text mining of the figure suggests these Homo sapiens genes: XM, FOS, HMGB1, MIR875
